mir217-1 (ZFIN:ZDB-MIRNAG-041228-12)
Organism: Danio rerio
Type: Gene Ontology causal activity model

Annotated activities:
- mir217-1 acts causally upstream of or within miRNA-mediated post-transcriptional gene silencing [PMID 12624257]
- mir217-1 has no recorded molecular function [GO_REF:0000015]
Other statements:
- mir217-1 has no recorded location [GO_REF:0000015]